MNXR204896: reaction in the MetaNetX namespace

Reaction: beta-GalCer (MNXM1508560) [side 1] = beta-GalCer (MNXM1508560) [side 2]
Mass and charge balanced. Transport between compartments.
Compounds:
- beta-GalCer (MNXM1508560; hmdb:HMDB0249129), C48H93NO8, charge 0, SMILES CCCCCCCCCCCCCC=CC(O)C(COC1OC(CO)C(O)C(O)C1O)NC(=O)CCCCCCCCCCCCCCCCCCCCCCC

The same reaction in each source database:
- VMH GALGLUSIDEtg: galactosyl glucosyl ceramide [cytosol] => galactosyl glucosyl ceramide [Golgi]
- VMH GALGLUSIDEtg2: galactosyl glucosyl ceramide [extracellular] => galactosyl glucosyl ceramide [Golgi]
- VMH GALGLUSIDEtl: galactosyl glucosyl ceramide [cytosol] => galactosyl glucosyl ceramide [lysosome]
- VMH GALGLUSIDEtl2: galactosyl glucosyl ceramide [extracellular] => galactosyl glucosyl ceramide [lysosome]
- VMH HMR_9627: galactosyl glucosyl ceramide [endoplasmic reticulum] => galactosyl glucosyl ceramide [cytosol]
- VMH HMR_9640: galactosyl glucosyl ceramide [cytosol] => galactosyl glucosyl ceramide [extracellular]
